# PGAM4
Organism: Homo sapiens
Identifier: Q8N0Y7
Protein name: Probable phosphoglycerate mutase 4

Regulation collected from pathway and interaction resources:
- Binding partners, no direction known: HIF1A [KEGG]; MYC [KEGG]; SETD2 [KEGG]

Intercellular roles and location: intracellular